Pathway figure: Irisin in Cancer Disease
Paper: The Role of Irisin in Cancer Disease. Agnieszka Pinkowska, et al. Cells. 2021 Jun;10(6):1479. PMC8231117, F2
Text mining of the figure suggests these Homo sapiens genes: STAT3, CDH1, CDH2

Caption: Potential roles of Irisin (Ir) in different signaling pathways and molecular processes involved in cancer progression, proliferation, angiogenesis, apoptosis, hypoxia, metabolic changes, and epithelial–mesenchymal transition (EMT) and migration of cancer cells. Ir has been observed in cancer cells and is also expressed in cancer-associated fibroblasts. This protein is cleaved from FNDC5 prohormone and has the potential to affect the neighboring cells (paracrine) or the cells from which it has been released (autocrine). Ir dimerizes and creates a homodimer with a beta sheet positioned between monomers and binds as a ligand to the integrin receptor. Ir binding to the receptor can affect many signaling pathways. Ir inhibits proliferation via the AMPK–mTOR pathway and increases glucose uptake via GLUT4 incorporation into the cell membrane. Ir affects the STAT3/Snail pathway, inhibits IL-6, and reverses EMT. Ir decreases the expression of N-cadherin and increases the expression of E-cadherin. Snail is downregulated by Ir via decreased phosphorylation of PI3K/Akt.
